beta-Alanine metabolism
Organism: Homo sapiens
Source: KEGG-PC, pathway

Members (18):
- ABAT, ACADM, ALDH3A1, ALDH3A2, AOC1, AOC3, B4DE40, CARNS1, CNDP1, DPYD, DPYS, ECHS1, HIBCH, MLYCD, Q5VZ30, SMS, SRM, UPB1